Organism: Gloeothece citriformis (strain PCC 7424) (Cyanothece sp. (strain PCC 7424))

Member: Putative 8-amino-7-oxononanoate synthase, gene bioF (PCC7424_4834), UniProt B7KD70, EC 2.3.1.47
  6-carboxyhexanoyl-[ACP] + L-alanine + H(+) = (8S)-8-amino-7-oxononanoate + holo-[ACP] + CO2 [RHEA:42288]
  Cofactors: pyridoxal 5'-phosphate
  Function: Catalyzes the decarboxylative condensation of pimeloyl-[acyl-carrier protein] and L-alanine to produce 8-amino-7-oxononanoate (AON), [acyl-carrier protein], and carbon dioxide.

Sub-pathway: biotin from 7,8-diaminononanoate
Step 1 of 2: ATP-dependent dethiobiotin synthetase BioD, gene bioD (PCC7424_4689), UniProt B7KBS1, EC 6.3.3.3
  (7R,8S)-7,8-diammoniononanoate + CO2 + ATP = (4R,5S)-dethiobiotin + ADP + phosphate + 3 H(+) [RHEA:15805]
  (7R,8S)-8-amino-7-(carboxyamino)nonanoate + ATP = (4R,5S)-dethiobiotin + ADP + phosphate + H(+) [RHEA:63684]
  Cofactors: Mg(2+)
  Location: Cytoplasm
  Function: Catalyzes a mechanistically unusual reaction, the ATP-dependent insertion of CO2 between the N7 and N8 nitrogen atoms of 7,8-diaminopelargonic acid (DAPA, also called 7,8-diammoniononanoate) to form a ureido ring (By similarity). This cyanobacterium does not encode bioA (which catalyzes the formation of the precursor for this reaction in the cannonical pathway), instead it encodes bioU, which replaces bioA and also performs the first half of the cannonical BioD reaction. Thus in this organism BioD has a different substrate (By similarity).
  Evidence for the pathway: by sequence model
Step 2 of 2: Biotin synthase, gene bioB (PCC7424_4971), UniProt B7KFJ9, EC 2.8.1.6
  (4R,5S)-dethiobiotin + (sulfur carrier)-SH + 2 reduced [2Fe-2S]-[ferredoxin] + 2 S-adenosyl-L-methionine = (sulfur carrier)-H + biotin + 2 5'-deoxyadenosine + 2 L-methionine + 2 oxidized [2Fe-2S]-[ferredoxin] [RHEA:22060]
  Cofactors: [4Fe-4S] cluster, [2Fe-2S] cluster
  Function: Catalyzes the conversion of dethiobiotin (DTB) to biotin by the insertion of a sulfur atom into dethiobiotin via a radical-based mechanism.
  Evidence for the pathway: by sequence model

Pathway: biotin biosynthesis (cofactor biosynthesis) in Gloeothece citriformis (strain PCC 7424) (Cyanothece sp. (strain PCC 7424)).
